Excessive reactive oxygen species leading to growth inhibition via fatty acid oxidation and cell injury/death
Adverse outcome pathway 599, AOP-Wiki. Short name: ROS leading to growth inhibition via fatty acid oxidation and cell injury/death

Events in order:
1. Molecular initiating event: Increase, Reactive oxygen species [cellular level]
2. Key event: Increase, Oxidative Stress [molecular level]
3. Key event: Increase, Protein oxidation [molecular level]
4. Key event: Decrease, Fatty acid beta-oxidation [cellular level]
5. Key event: Decrease, Adenosine triphosphate pool [cellular level]
6. Key event: Increase, Cell injury/death [cellular level]
7. Adverse outcome: Decrease, Growth [individual level]

Causal links:
- Increase, Reactive oxygen species -> Increase, Oxidative Stress (adjacent)
- Increase, Oxidative Stress -> Increase, Protein oxidation (adjacent)
- Increase, Protein oxidation -> Decrease, Fatty acid beta-oxidation (adjacent)
- Decrease, Fatty acid beta-oxidation -> Decrease, Adenosine triphosphate pool (adjacent)
- Decrease, Adenosine triphosphate pool -> Increase, Cell injury/death (adjacent)
- Increase, Cell injury/death -> Decrease, Growth (adjacent)

Regulatory relevance (Decrease, Growth):
Growth is a regulatory relevant chronic toxicity endpoint for almost all organisms. Multiple OECD test guidelines have included growth either as a main endpoint of concern, or as an additional endpoint to be considered in the toxicity assessments. Relevant test guidelines include, but not only limited to:
-Test No. 201: Freshwater Alga and Cyanobacteria, Growth Inhibition Test
-Test No. 208: Terrestrial Plant Test: Seedling Emergence and Seedling Growth Test
-Test No. 211: Daphnia magna Reproduction Test
-Test No. 212: Fish, Short-term Toxicity Test on Embryo and Sac-Fry Stages
-Test No. 215: Fish, Juvenile Growth Test
-Test No. 221: Lemna sp. Growth Inhibition Test
-Test No. 228: Determination of Developmental Toxicity to Dipteran Dung Flies (Scathophaga stercoraria L. (Scathophagidae), Musca autumnalis De Geer (Muscidae))
-Test No. 241: The Larval Amphibian Growth and Development Assay (LAGDA)
-Test No. 407: Repeated Dose 28-day Oral Toxicity Study in Rodents
-Test No. 408: Repeated Dose 90-Day Oral Toxicity Study in Rodents
-Test No. 416: Two-Generation Reproduction Toxicity
-Test No. 422: Combined Repeated Dose Toxicity Study with the Reproduction/Developmental Toxicity Screening Test
-Test No. 443: Extended One-Generation Reproductive Toxicity Study
-Test No. 453: Combined Chronic Toxicity/Carcinogenicity Studies

Known modulating factors:
Modulating Factor (MF) | Influence or Outcome | KER(s) involved
| |